icosanoyl-CoA 5-desaturase
KEGG ortholog K21705
EC: 1.14.19.10

Functional classification
  KEGG Orthology (KO) > Not Included in Pathway or Brite > Unclassified: metabolism > Enzymes with EC numbers
  Enzymes > 1. Oxidoreductases > 1.14  Acting on paired donors, with incorporation or reduction of molecular oxygen > 1.14.19  With oxidation of a pair of donors resulting in the reduction of O2 to two molecules of water > 1.14.19.10  icosanoyl-CoA 5-desaturase

References
  Cahoon EB et al. Production of fatty acid components of meadowfoam oil in somatic soybean embryos. Plant Physiol 124:243-51 (2000) doi:10.1104/pp.124.1.243
